SynGO synapse annotation of RAC1
GO-CAM causal activity model. Organism: Homo sapiens.
Rationale: Local activation GTPase shown with OE of mEGFP-tagged Rac1 (FRET assay with Raichu probes). Fig.3: "Rich2 selectively regulates Rac1" - Literal: "We found that transfected Rich2 decreased, whereas Rich2 si-RNA increased the FRET signal of the pRAICHU-Rac1 probes in spines.". Experimental description: - Species of over-expressed rac1, Cdc42, RhoA Raichu probes is not explicitly stated in the paper. Species traced back to Matsuda lab. Matsuda lab was contacted for species information ([e-mail address]; [e-mail address] , dd. 12/12/2017)

Annotated activities:
1. activity of RAC1 [PMID 24352656]
   occurs in: postsynapse (part of glutamatergic synapse (part of hippocampal formation)) [PMID 24352656]

Gene products: RAC1